GMP biosynthesis in Streptococcus equi subsp. equi (strain 4047)

Class: Purine metabolism

Sub-pathway: GMP from XMP (L-Gln route)
Step 1 of 1: GMP synthase [glutamine-hydrolyzing], gene guaA (SEQ_1182), UniProt C0MAM2, EC 6.3.5.2
  XMP + L-glutamine + ATP + H2O = GMP + L-glutamate + AMP + diphosphate + 2 H(+) [RHEA:11680]
  Function: Catalyzes the synthesis of GMP from XMP.
  Evidence for the pathway: by sequence model
